Arginine and proline metabolism (pae00330)

Organism: Pseudomonas aeruginosa PAO1
Source: PAMDB

Proteins
Acetylglutamate kinase (argB, PA5323); Acetylornithine deacetylase (argE, PA5206); Amino-acid acetyltransferase (argA, PA5204); Arginine N-succinyltransferase (astA, PA0897); Argininosuccinate lyase (argH, PA5263); Argininosuccinate synthase (argG, PA3525); Bifunctional protein putA (putA, PA0782); Biosynthetic arginine decarboxylase (speA, PA4839); Carbamate kinase (arcC, PA5173); Cytosine deaminase (codA, PA0437); Gamma-glutamyl phosphate reductase (proA, PA4007); Gamma-glutamyl-gamma-aminobutyraldehyde dehydrogenase (puuC, PA5312); Gamma-glutamylputrescine oxidoreductase (puuB, PA2776); Glutamate 5-kinase (proB, PA4565); Glutaminase 2 (glsA2, PA1638); Glutamine synthetase (glnA, PA5119); N-acetyl-gamma-glutamyl-phosphate reductase (argC, PA0662); N-succinylarginine dihydrolase (astB, PA0899); N-succinylglutamate 5-semialdehyde dehydrogenase (astD, PA0898); NADP-specific glutamate dehydrogenase (gdhA, PA4588); Ornithine carbamoyltransferase chain F (argF, PA3537); Ornithine decarboxylase, constitutive (speC, PA4519); Pyrroline-5-carboxylate reductase (proC, PA0393); S-adenosylmethionine decarboxylase proenzyme (speD, PA0654); Spermidine synthase (speE, PA1687)

Metabolites
(S)-1-pyrroline-5-carboxylate; 2-Keto-3-deoxy-6-phosphogluconic acid; 4-(Glutamylamino) butanoate; 5'-Methylthioadenosine; ADP; Acetic acid; Acetyl-CoA; Adenosine monophosphate; Adenosine triphosphate; Agmatine; Ammonia; Argininosuccinic acid; Carbamoylphosphate; Carbon dioxide; Citrulline; Coenzyme A; Cytosine; D-Glyceraldehyde 3-phosphate; Ethylenediamine; Fumaric acid; Glyoxylic acid; Homocarnosine; Hydrogen ion; Hydroquinone; Hydroxyproline; L-Arginine; L-Aspartate-semialdehyde; L-Aspartic acid; L-D-1-Pyrroline-5-carboxylic acid; L-Glutamate; L-Glutamic acid 5-phosphate; L-Glutamic-gamma-semialdehyde; L-Glutamine; L-Ornithine; L-Proline; N-Acetyl-L-alanine; N-Acetyl-L-glutamate 5-semialdehyde; N-Acetyl-L-glutamyl 5-phosphate; N-Acetylglutamic acid; N-Acetylornithine; N-Succinyl-L-glutamate; N2-Succinyl-L-glutamic acid 5-semialdehyde; N2-Succinyl-L-ornithine; NAD; NADH; NADP; NADPH; Nitric oxide; Ornithine; Oxalacetic acid; Phosphate; Putrescine; Pyrophosphate; Pyrroline hydroxycarboxylic acid; Pyruvic acid; Quinone; S-Adenosylmethioninamine; S-Adenosylmethionine; Spermidine; Spermine; Succinic acid; Succinyl-CoA; Uracil; Urea; Water; alpha-Ketoglutarate; gamma-Aminobutyric acid; gamma-Glutamyl-L-putrescine